Histone acetyltransferase type B catalytic subunit (gene HAT1, UniProt O14929, HMDBP09986, locus 2q31.2-q33.1); also called SubName: Histone acetyltransferase 1, isoform CRA_b, Histone acetyltransferase 1

Organism: Homo sapiens
Type: enzyme
EC: 2.3.1.48, 2.3.1.-
General function: Involved in histone acetyltransferase activity
Specific function: Acetylates soluble but not nucleosomal histone H4 at 'Lys-5' (H4K5ac) and 'Lys-12' (H4K12ac) and, to a lesser extent, acetylates histone H2A at 'Lys-5' (H2AK5ac). Has intrinsic substrate specificity that modifies lysine in recognition sequence GXGKXG. May be involved in nucleosome assembly during DNA replication and repair as part of the histone H3.1 and H3.3 complexes. May play a role in DNA repair in response to free radical damage.
Domains: Hat1_N (PF10394)

Reactions:
Acetyl-CoA+[histone] = Coenzyme A+acetyl-[histone] (experimental data)

Associated metabolites:
Acetyl-CoA; Coenzyme A

Pathways:
Alcoholism (map05034)

Gene Ontology:
Biological process: response to nutrient; chromatin silencing at telomere; DNA packaging
Cellular component: cytoplasm; nucleus; nucleoplasm; nuclear matrix
Function: histone acetyltransferase activity; lysine n-acetyltransferase activity; n-acetyltransferase activity; acetyltransferase activity; acyltransferase activity; transferase activity, transferring acyl groups other than amino-acyl groups; transferase activity, transferring acyl groups; transferase activity; catalytic activity
Molecular function: histone acetyltransferase activity
Process: organelle organization; cellular process; cellular component organization at cellular level; chromatin modification; chromatin organization; chromosome organization

References:
PMID 15489334, PMID 11181995